Flt1: innate immunity interactions
Curated in InnateDB. Organism: Mus musculus.

Tal1 interacts with Flt1 (physical association; Flt1 dna). chromatin immunoprecipitation assay, hematopoietic progenitor cell, hematopoietic cell line, PMID 19346495